Pathway figure: Aberrant expression of miRNAs in epilepsy
Paper: Aberrant expression of miRNAs in epilepsy. Soudeh Ghafouri-Fard, et al. Mol Biol Rep. 2022;49(6):5057-5074. PMC9262756, F2
Text mining of the figure suggests these Homo sapiens genes: APCS, APC, NOTCH1, NOTCH2, NOTCH3, NOTCH4, ADAM10, DLL1, DLL3, DLL4, HES1, HES5
Text mining of the figure suggests these Mus musculus genes: Apcs, Apc, Notch1, Notch2, Notch3, Notch4, Adam10, Dll1, Dll3, Dll4, Cor, Hes1, Hes5

Caption: A schematic diagram of the role of several miRNAs in regulating the Notch signaling pathway in epilepsy. Interaction between Notch and Delta or Jagged that exist on the surface of signal-sending cells could modulate the cleavage of Notch protein via ADAM10 metalloproteases and γ-secretase to create NICD. NICD could transfer to the nucleus to create a heterotrimer with RBP-J and MAML to promote transcription of various target genes, including HES1 and HES5 []. Mounting evidence indicates that overexpression of various miRNAs could have a significant role in triggering epilepsy through Notch signaling cascade. Recent research has represented that downexpression of miRNA-34a could have a crucial role in suppressing epileptiform discharges via modulating Notch signaling and apoptosis in the rat hippocampal neuronal model of SREDs. In fact, SREDs could Induce the promotion of miR‑34a expression level and decrease of the expression of Notch signaling (including Notch1, Notch2, Hes1 and Hes5) []. In addition, another study has demonstrated that overexpression of miR-139-5p could suppress spontaneous recurrent epileptiform discharge-induced oxidative stress and apoptosis through modulating the Notch pathway []
